Silymarin (part 2 of 2)
Mus musculus, Comparative Toxicogenomics Database, MeSH D012838

- Silymarin inhibits the reaction [Pyrogallol results in decreased expression of PELI1 mRNA] (PMID 20362636)
- Silymarin inhibits the reaction [Pyrogallol results in increased expression of PHGDH mRNA] (PMID 20362636)
- Silymarin inhibits the reaction [Pyrogallol results in decreased expression of PKIG mRNA] (PMID 20362636)
- [Silymarin co-treated with Lipopolysaccharides co-treated with Galactosamine] results in increased expression of PPARA mRNA (PMID 30236599)
- [Silymarin co-treated with Lipopolysaccharides co-treated with Galactosamine] results in increased expression of PPARA protein (PMID 30236599)
- [Silymarin co-treated with Lipopolysaccharides co-treated with Galactosamine] results in increased expression of PPARG mRNA (PMID 30236599)
- [Silymarin co-treated with Lipopolysaccharides co-treated with Galactosamine] results in increased expression of PPARG protein (PMID 30236599)
- Silymarin inhibits the reaction [Carbon Tetrachloride results in decreased expression of PPARG mRNA] (PMID 28428136)
- Silymarin inhibits the reaction [Carbon Tetrachloride results in decreased expression of PPARG protein] (PMID 28428136)
- Silymarin inhibits the reaction [Lipopolysaccharides results in decreased expression of PPARG mRNA] (PMID 28428136)
- Silymarin inhibits the reaction [Lipopolysaccharides results in decreased expression of PPARG protein] (PMID 28428136)
- [Glucose co-treated with Silymarin] results in increased phosphorylation of PRKCA protein (PMID 29753610)
- Silymarin promotes the reaction [lipopolysaccharide, Escherichia coli O111 B4 results in increased phosphorylation of PRKCA protein] (PMID 29753610)
- Silymarin inhibits the reaction [Pyrogallol results in decreased expression of PSMC1 mRNA] (PMID 20362636)
- Silymarin inhibits the reaction [Carbon Tetrachloride results in increased expression of PTGS2 protein] (PMID 21095217)
- Silymarin inhibits the reaction [Pyrogallol results in increased expression of PTOV1 mRNA] (PMID 20362636)
- Silymarin inhibits the reaction [[Maneb co-treated with Paraquat] results in decreased expression of RAF1 mRNA] (PMID 23963992)
- Silymarin inhibits the reaction [Carbon Tetrachloride results in increased expression of RELA mRNA] (PMID 32956689)
- Silymarin inhibits the reaction [Carbon Tetrachloride results in increased expression of RELA protein] (PMID 22386810)
- Silymarin inhibits the reaction [Carbon Tetrachloride results in increased phosphorylation of RELA protein] (PMID 32956689)
- Silymarin inhibits the reaction [[Lipopolysaccharides co-treated with Galactosamine] affects the localization of RELA protein] (PMID 20850421)
- Silymarin inhibits the reaction [[Maneb co-treated with Paraquat] results in increased expression of RIPK1 mRNA] (PMID 23963992)
- Silymarin inhibits the reaction [Pyrogallol results in increased expression of RNF11 mRNA] (PMID 20362636)
- Silymarin inhibits the reaction [Pyrogallol results in increased expression of ROGDI mRNA] (PMID 20362636)
- Silymarin inhibits the reaction [Pyrogallol results in increased expression of RPL31 mRNA] (PMID 20362636)
- Silymarin inhibits the reaction [[Maneb co-treated with Paraquat] results in decreased expression of SCAMP2 mRNA] (PMID 23963992)
- Silymarin inhibits the reaction [Pyrogallol results in increased expression of SCP2 mRNA] (PMID 20362636)
- Silymarin inhibits the reaction [[Paraquat co-treated with Maneb] results in decreased expression of SLC18A2 mRNA] (PMID 20964710)
- Silymarin inhibits the reaction [Carbon Tetrachloride results in increased expression of SMAD2 mRNA] (PMID 26297989)
- Silymarin inhibits the reaction [Carbon Tetrachloride results in increased expression of SMAD3 mRNA] (PMID 26297989)
- Silymarin inhibits the reaction [Pyrogallol results in increased expression of SPTLC1 mRNA] (PMID 20362636)
- Silymarin inhibits the reaction [Pyrogallol results in decreased expression of ST8SIA2 mRNA] (PMID 20362636)
- Silymarin inhibits the reaction [Carbon Tetrachloride results in increased phosphorylation of STAT1 protein] (PMID 28428136)
- Silymarin inhibits the reaction [Carbon Tetrachloride results in increased phosphorylation of STAT3 protein] (PMID 29250925)
- Silymarin inhibits the reaction [[Maneb co-treated with Paraquat] results in decreased expression of STAT3 mRNA] (PMID 23963992)
- Silymarin inhibits the reaction [[Maneb co-treated with Paraquat] results in decreased expression of STAT4 mRNA] (PMID 23963992)
- Silymarin inhibits the reaction [Pyrogallol results in increased expression of SV2A mRNA] (PMID 20362636)
- Silymarin inhibits the reaction [[Maneb co-treated with Paraquat] results in decreased expression of SYT5 mRNA] (PMID 23963992)
- Silymarin inhibits the reaction [Carbon Tetrachloride results in increased expression of TGFB1 mRNA] (PMID 26297989, 29250925, 32956689)
- Silymarin inhibits the reaction [Carbon Tetrachloride results in increased expression of TGFB1 protein] (PMID 22386810, 32956689)
- Silymarin inhibits the reaction [[Maneb co-treated with Paraquat] results in increased expression of TGFB1 mRNA] (PMID 23963992)
- Silymarin inhibits the reaction [[Paraquat co-treated with Maneb] results in decreased expression of TH protein] (PMID 20964710)
- Silymarin inhibits the reaction [Carbon Tetrachloride results in increased expression of TIMP1 protein] (PMID 32956689)
- Silymarin inhibits the reaction [Irinotecan results in increased expression of TLR4 protein] (PMID 28454924)
- Silymarin inhibits the reaction [Carbon Tetrachloride results in increased expression of TNF mRNA] (PMID 28428136)
- Silymarin inhibits the reaction [Carbon Tetrachloride results in increased expression of TNF protein] (PMID 25871905, 29250925, 32956689)
- Silymarin inhibits the reaction [[Glucose co-treated with lipopolysaccharide, Escherichia coli O111 B4] results in increased secretion of TNF protein] (PMID 29753610)
- Silymarin inhibits the reaction [[Lipopolysaccharides co-treated with Galactosamine] results in increased expression of TNF mRNA] (PMID 35691465)
- Silymarin inhibits the reaction [[Lipopolysaccharides co-treated with Galactosamine] results in increased expression of TNF protein] (PMID 35691465)
- Silymarin inhibits the reaction [[Maneb co-treated with Paraquat] results in increased expression of TNF mRNA] (PMID 23963992)
- Silymarin inhibits the reaction [Mercuric Chloride results in increased expression of TNF mRNA] (PMID 15050407)
- Silymarin inhibits the reaction [Pyrogallol results in decreased expression of TNNT1 mRNA] (PMID 20362636)
- Silymarin inhibits the reaction [[Maneb co-treated with Paraquat] results in increased expression of TRAF6 mRNA] (PMID 23963992)
- Silymarin inhibits the reaction [[Maneb co-treated with Paraquat] results in increased expression of TRP53 mRNA] (PMID 23963992)
- Silymarin inhibits the reaction [[Paraquat co-treated with Maneb] results in decreased expression of TRP53 protein] (PMID 20964710)
- Silymarin inhibits the reaction [[Paraquat co-treated with Maneb] results in increased activity of TRP53 protein modified form] (PMID 20964710)
- Silymarin inhibits the reaction [Paraquat results in increased expression of TXNIP protein] (PMID 29054699)
- Silymarin inhibits the reaction [[Maneb co-treated with Paraquat] results in decreased expression of UBB mRNA] (PMID 23963992)
- Silymarin inhibits the reaction [[Maneb co-treated with Paraquat] results in decreased expression of VAMP5 mRNA] (PMID 23963992)
- Silymarin inhibits the reaction [Pyrogallol results in increased expression of VIM mRNA] (PMID 20362636)
- Silymarin inhibits the reaction [Pyrogallol results in decreased expression of VPS26C mRNA] (PMID 20362636)
- Silymarin inhibits the reaction [Pyrogallol results in decreased expression of VPS72 mRNA] (PMID 20362636)
- Silymarin inhibits the reaction [[Galactosamine co-treated with Lipopolysaccharides] results in decreased activity of XIAP protein] (PMID 20850421)

Effects on cell and tissue processes:
- Silymarin inhibits the reaction [Ethanol results in increased alkaline phosphatase activity], in Serum (PMID 28797650)
- Silymarin inhibits the reaction [1-Methyl-4-phenyl-1,2,3,6-tetrahydropyridine results in increased apoptotic process], in Substantia Nigra, Cells (PMID 24607817)
- Silymarin inhibits the reaction [Formaldehyde results in increased behavioral response to formalin induced pain] (PMID 28422384)
- Silymarin inhibits the reaction [Carbon Tetrachloride affects bilirubin transport], in Blood (PMID 29250925)
- Silymarin inhibits the reaction [[Carbon Tetrachloride affects bilirubin transport] which results in increased abundance of Bilirubin], in Blood (PMID 29250925)
- Silymarin inhibits the reaction [Carbon Tetrachloride results in decreased cell population proliferation], in Liver (PMID 25871905)
- Silymarin inhibits the reaction [Carbon Tetrachloride results in decreased cholesterol homeostasis], in Blood (PMID 29250925)
- Silymarin inhibits the reaction [[Carbon Tetrachloride results in decreased cholesterol homeostasis] which results in increased abundance of Cholesterol], in Blood (PMID 29250925)
- Silymarin inhibits the reaction [Dietary Fats results in decreased cholesterol homeostasis], in Plasma (PMID 30713255)
- Silymarin inhibits the reaction [[Dietary Fats results in decreased cholesterol homeostasis] which results in increased abundance of Cholesterol], in Plasma (PMID 30713255)
- Silymarin inhibits the reaction [[Ethanol affects cholesterol metabolic process] which results in increased abundance of Cholesterol], in Serum (PMID 39862944)
- Silymarin inhibits the reaction [[Ethanol affects cholesterol metabolic process] which results in increased abundance of Cholesterol], in Liver (PMID 39862944)
- Silymarin inhibits the reaction [Carbon Tetrachloride results in increased collagen biosynthetic process], in Liver (PMID 39800144)
- Silymarin inhibits the reaction [[Carbon Tetrachloride affects collagen metabolic process] which results in increased abundance of Hydroxyproline], in Liver (PMID 32956689)
- Silymarin inhibits the reaction [[Lipopolysaccharides co-treated with Galactosamine] results in decreased cytoplasmic sequestering of NF-kappaB], in Liver (PMID 35691465)
- Silymarin inhibits the reaction [[Ethanol results in increased detection of oxidative stress] which results in decreased abundance of Glutathione], in Liver (PMID 39862944)
- Silymarin inhibits the reaction [[Ethanol results in increased detection of oxidative stress] which results in decreased abundance of Glutathione], in Serum (PMID 39862944)
- Silymarin inhibits the reaction [[Ethanol results in increased detection of oxidative stress] which results in increased abundance of Malondialdehyde], in Liver (PMID 39862944)
- Silymarin inhibits the reaction [[Ethanol results in increased detection of oxidative stress] which results in increased abundance of Malondialdehyde], in Serum (PMID 39862944)
- Silymarin inhibits the reaction [[Ethanol results in increased detection of oxidative stress] which results in increased abundance of Reactive Oxygen Species], in Liver (PMID 39862944)
- Silymarin inhibits the reaction [Ethanol results in decreased glutathione biosynthetic process], in Liver (PMID 28797650)
- [Ethanol co-treated with Lipopolysaccharides co-treated with Silymarin] affects glutathione metabolic process, in Liver (PMID 37860953)
- [[Ethanol co-treated with Lipopolysaccharides co-treated with Silymarin] affects glutathione metabolic process] which results in decreased abundance of Glutathione, in Liver (PMID 37860953)
- Silymarin inhibits the reaction [[Carbon Tetrachloride affects glutathione metabolic process] which results in decreased abundance of Glutathione], in Liver (PMID 32956689)
- Silymarin inhibits the reaction [Carbon Tetrachloride results in increased glutathione metabolic process], in Liver (PMID 29250925)
- Silymarin inhibits the reaction [[Carbon Tetrachloride results in increased glutathione metabolic process] which results in decreased abundance of Glutathione], in Liver (PMID 29250925)
- Silymarin inhibits the reaction [[Doxorubicin affects glutathione metabolic process] which results in decreased abundance of Glutathione], in Liver (PMID 36811345)
- Silymarin inhibits the reaction [[Lipopolysaccharides co-treated with Galactosamine] results in increased glutathione metabolic process], in Liver (PMID 35691465)
- Silymarin inhibits the reaction [[[Lipopolysaccharides co-treated with Galactosamine] results in increased glutathione metabolic process] which results in decreased abundance of Glutathione], in Liver (PMID 35691465)
- Silymarin inhibits the reaction [Ethanol results in decreased glutathione peroxidase activity], in Liver (PMID 28797650)
- Silymarin inhibits the reaction [Ethanol results in decreased glutathione transferase activity], in Liver (PMID 28797650)
- Silymarin inhibits the reaction [manganese chloride results in increased hydrogen peroxide biosynthetic process], in Neurons, Cell Line, Tumor (PMID 20503066)
- Silymarin inhibits the reaction [Carbon Tetrachloride results in increased inflammatory response], in Liver (PMID 32956689)
- Silymarin inhibits the reaction [Carbon Tetrachloride results in increased L-aspartate:2-oxoglutarate aminotransferase activity], in Serum (PMID 32956689)
- Silymarin inhibits the reaction [Ethanol results in increased L-aspartate:2-oxoglutarate aminotransferase activity], in Serum (PMID 28797650)
- Silymarin inhibits the reaction [[Carbon Tetrachloride affects lipid catabolic process] which results in increased abundance of Malondialdehyde], in Liver (PMID 32956689)
- Silymarin inhibits the reaction [Carbon Tetrachloride results in increased lipid catabolic process], in Liver (PMID 25871905)
- Silymarin inhibits the reaction [Ethanol results in increased lipid catabolic process], in Liver (PMID 28797650)
- Silymarin inhibits the reaction [[Lipopolysaccharides co-treated with Galactosamine] results in increased lipid catabolic process], in Liver (PMID 30236599)
- Silymarin inhibits the reaction [Ethanol results in increased lipid droplet formation], in Liver (PMID 39862944)
- [Ethanol co-treated with Lipopolysaccharides co-treated with Silymarin] results in increased lipid oxidation, in Liver (PMID 37860953)
- [[Ethanol co-treated with Lipopolysaccharides co-treated with Silymarin] results in increased lipid oxidation] which results in increased abundance of Malondialdehyde, in Liver (PMID 37860953)
- Silymarin inhibits the reaction [Carbon Tetrachloride results in increased lipid oxidation], in Liver (PMID 29250925, 39800144)
- Silymarin inhibits the reaction [[Carbon Tetrachloride results in increased lipid oxidation] which results in increased abundance of Malondialdehyde], in Liver (PMID 29250925)
- Silymarin inhibits the reaction [[Doxorubicin results in increased lipid oxidation] which results in increased abundance of Malondialdehyde], in Liver (PMID 36811345)
- Silymarin inhibits the reaction [Irinotecan results in increased lipid oxidation], in Liver (PMID 28454924)
- Silymarin inhibits the reaction [[Irinotecan results in increased lipid oxidation] which results in increased abundance of Malondialdehyde], in Liver (PMID 28454924)
- Silymarin inhibits the reaction [[Lipopolysaccharides co-treated with Galactosamine] results in increased lipid oxidation], in Liver (PMID 35691465)
- Silymarin inhibits the reaction [[[Lipopolysaccharides co-treated with Galactosamine] results in increased lipid oxidation] which results in increased abundance of Malondialdehyde], in Liver (PMID 35691465)
- Silymarin inhibits the reaction [Paraquat results in increased lipid oxidation], in Macrophages, Cell Line (PMID 29054699)
- Silymarin inhibits the reaction [[Paraquat results in increased lipid oxidation] which results in increased abundance of Malondialdehyde], in Macrophages, Cell Line (PMID 29054699)
- [Silymarin results in decreased response to formaldehyde] which results in decreased lipid oxidation, in Foot (PMID 28422384)
- [Silymarin results in decreased response to formaldehyde] which results in decreased lipid oxidation, in Liver (PMID 28422384)
- [[Silymarin results in decreased response to formaldehyde] which results in decreased lipid oxidation] which results in decreased abundance of Malondialdehyde, in Foot (PMID 28422384)
- [[Silymarin results in decreased response to formaldehyde] which results in decreased lipid oxidation] which results in decreased abundance of Malondialdehyde, in Liver (PMID 28422384)
- Silymarin results in increased mucociliary clearance, in Trachea (PMID 22411727)
- Silymarin inhibits the reaction [Carbon Tetrachloride results in increased necrotic cell death], in Liver, Hepatocytes (PMID 28428136)
- Silymarin inhibits the reaction [Paraquat results in increased negative regulation of glutathione peroxidase activity], in Macrophages, Cell Line (PMID 29054699)
- Silymarin inhibits the reaction [[Lipopolysaccharides co-treated with Galactosamine] results in increased negative regulation of superoxide dismutase activity], in Liver (PMID 35691465)
- Silymarin inhibits the reaction [Paraquat results in increased negative regulation of superoxide dismutase activity], in Macrophages, Cell Line (PMID 29054699)
- Silymarin inhibits the reaction [Carbon Tetrachloride results in increased nitric oxide biosynthetic process], in Liver (PMID 25871905)
- Silymarin inhibits the reaction [Glucose promotes the reaction [lipopolysaccharide, Escherichia coli O111 B4 results in increased nitric oxide biosynthetic process]], in RAW 264.7 Cells (PMID 29753610)
- Silymarin inhibits the reaction [lipopolysaccharide, Escherichia coli O111 B4 results in increased nitric oxide biosynthetic process], in RAW 264.7 Cells (PMID 29753610)
- Silymarin inhibits the reaction [Paraquat results in increased positive regulation of apoptotic process], in Macrophages, Cell Line (PMID 29054699)
- [Silymarin results in decreased response to formaldehyde] which results in decreased positive regulation of apoptotic process, in Foot (PMID 28422384)
- Silymarin inhibits the reaction [Formaldehyde results in increased positive regulation of cellular extravasation], in Foot (PMID 28422384)
- Silymarin inhibits the reaction [Formaldehyde results in increased positive regulation of cellular extravasation], in Liver (PMID 28422384)
- Silymarin inhibits the reaction [Paraquat results in increased positive regulation of NLRP3 inflammasome complex assembly], in Macrophages, Cell Line (PMID 29054699)
- Silymarin inhibits the reaction [[Lipopolysaccharides co-treated with Galactosamine] results in increased positive regulation of protein localization to nucleus], in Liver (PMID 35691465)
- Silymarin inhibits the reaction [[[Lipopolysaccharides co-treated with Galactosamine] results in increased positive regulation of protein localization to nucleus] which affects the localization of RELA protein], in Liver (PMID 35691465)
- Silymarin promotes the reaction [[Lipopolysaccharides co-treated with Galactosamine] results in increased positive regulation of protein localization to nucleus], in Liver (PMID 35691465)
- Silymarin promotes the reaction [[[Lipopolysaccharides co-treated with Galactosamine] results in increased positive regulation of protein localization to nucleus] which affects the localization of NFE2L2 protein], in Liver (PMID 35691465)
- Silymarin inhibits the reaction [Paraquat results in increased positive regulation of reactive oxygen species biosynthetic process], in Macrophages, Cell Line (PMID 29054699)
- [Silymarin results in decreased response to formaldehyde] which results in increased positive regulation of superoxide dismutase activity, in Foot (PMID 28422384)
- [Silymarin results in decreased response to formaldehyde] which results in increased positive regulation of superoxide dismutase activity, in Liver (PMID 28422384)
- Silymarin inhibits the reaction [Irinotecan results in increased protein oxidation], in Liver (PMID 28454924)
- Silymarin results in decreased response to formaldehyde, in Foot (PMID 28422384)
- Silymarin results in decreased response to formaldehyde, in Liver (PMID 28422384)
- [Silymarin results in decreased response to formaldehyde] which results in decreased activity of SORD protein, in Liver, Subcellular Fractions (PMID 28422384)
- [Silymarin results in decreased response to formaldehyde] which results in decreased expression of CASP3 protein, in Foot (PMID 28422384)
- [Silymarin results in decreased response to formaldehyde] which results in increased abundance of Dopamine, in Brain (PMID 28422384)
- [Silymarin results in decreased response to formaldehyde] which results in increased abundance of Norepinephrine, in Brain (PMID 28422384)
- Silymarin inhibits the reaction [Irinotecan affects sulfur compound metabolic process], in Liver (PMID 28454924)
- Silymarin inhibits the reaction [[Irinotecan affects sulfur compound metabolic process] which results in decreased abundance of Sulfhydryl Compounds], in Liver (PMID 28454924)
- Silymarin inhibits the reaction [Ethanol results in decreased superoxide dismutase activity], in Liver (PMID 28797650)
- [Ethanol co-treated with Lipopolysaccharides co-treated with Silymarin] results in increased superoxide metabolic process, in Liver (PMID 37860953)
- Silymarin inhibits the reaction [Carbon Tetrachloride results in decreased triglyceride homeostasis], in Blood (PMID 29250925)
- Silymarin inhibits the reaction [[Carbon Tetrachloride results in decreased triglyceride homeostasis] which results in increased abundance of Triglycerides], in Blood (PMID 29250925)
- Silymarin inhibits the reaction [Dietary Fats results in decreased triglyceride homeostasis], in Plasma (PMID 30713255)
- Silymarin inhibits the reaction [[Dietary Fats results in decreased triglyceride homeostasis] which results in increased abundance of Triglycerides], in Plasma (PMID 30713255)
- Silymarin inhibits the reaction [[Ethanol affects triglyceride metabolic process] which results in increased abundance of Triglycerides], in Serum (PMID 39862944)
- Silymarin inhibits the reaction [[Ethanol affects triglyceride metabolic process] which results in increased abundance of Triglycerides], in Liver (PMID 39862944)
